Organism: Shigella boydii serotype 4 (strain Sb227)

Member: S-adenosylmethionine:tRNA ribosyltransferase-isomerase, gene queA (SBO_0299), UniProt Q325J6, EC 2.4.99.17
  7-aminomethyl-7-carbaguanosine(34) in tRNA + S-adenosyl-L-methionine = epoxyqueuosine(34) in tRNA + adenine + L-methionine + 2 H(+) [RHEA:32155]
  Location: Cytoplasm
  Function: Transfers and isomerizes the ribose moiety from AdoMet to the 7-aminomethyl group of 7-deazaguanine (preQ1-tRNA) to give epoxyqueuosine (oQ-tRNA).
  Evidence for the pathway: by sequence model
Member: NADPH-dependent 7-cyano-7-deazaguanine reductase, gene queF (SBO_2675), UniProt Q31XJ6, EC 1.7.1.13
  7-aminomethyl-7-carbaguanine + 2 NADP(+) = 7-cyano-7-carbaguanine + 2 NADPH + 3 H(+) [RHEA:13409]
  Location: Cytoplasm
  Function: Catalyzes the NADPH-dependent reduction of 7-cyano-7-deazaguanine (preQ0) to 7-aminomethyl-7-deazaguanine (preQ1).
  Evidence for the pathway: by sequence model
Member: Queuine tRNA-ribosyltransferase, gene tgt (SBO_0300), UniProt Q325J5, EC 2.4.2.29
  7-aminomethyl-7-carbaguanine + guanosine(34) in tRNA = 7-aminomethyl-7-carbaguanosine(34) in tRNA + guanine [RHEA:24104]
  Cofactors: Zn(2+)
  Function: Catalyzes the base-exchange of a guanine (G) residue with the queuine precursor 7-aminomethyl-7-deazaguanine (PreQ1) at position 34 (anticodon wobble position) in tRNAs with GU(N) anticodons (tRNA-Asp, -Asn, -His and -Tyr). Catalysis occurs through a double-displacement mechanism. The nucleophile active site attacks the C1' of nucleotide 34 to detach the guanine base from the RNA, forming a covalent enzyme-RNA intermediate. The proton acceptor active site deprotonates the incoming PreQ1, allowing a nucleophilic attack on the C1' of the ribose to form the product. After dissociation, two additional enzymatic reactions on the tRNA convert PreQ1 to queuine (Q), resulting in the hypermodified nucleoside queuosine (7-(((4,5-cis-dihydroxy-2-cyclopenten-1-yl)amino)methyl)-7-deazaguanosine).
  Evidence for the pathway: by sequence model

Pathway: tRNA-queuosine biosynthesis (trna modification) in Shigella boydii serotype 4 (strain Sb227).
